kemptide
organism not stated, Comparative Toxicogenomics Database, MeSH C037642

Interactions in context:
- PRKCA protein results in increased metabolism of kemptide (PMID 17222050)
